TRIP12 (Homo sapiens): relations recorded in PhosphoSitePlus

TRIP12 has its phosphorylation controlled by CHEK1 [PMID 21851590, 23312004, 23749302, 24719451, 27362937]; DAPK3 [PMID 15302935, 18220336, 18452278, 18669648, 18707149, 19276368 and 37 more]; TBK1 [PMID 15302935, 18220336, 18452278, 18669648, 18707149, 19276368 and 37 more].